One subsystem of iCstr1197FB23 (BioModels MODEL2304270003), a genome-scale metabolic model of Corynebacterium striatum: 4 reactions and 4 genes.

1. FORAMD, EC 3.5.1.49
   Formamide + H2O => Formate + Ammonium  (default)

2. Glutamine synthetase, EC 6.3.1.2
   ATP + L-Glutamate + Ammonium => ADP + L-Glutamine + H+ + Phosphate  (default)
   Genes: I6J27_07110 or I6J27_06985

3. Glutamate dehydrogenase (NADP), EC 1.4.1.13, 1.4.1.3, 1.4.1.4
   L-Glutamate + H2O + NADP+ <=> 2-Oxoglutarate + H+ + NADPH + Ammonium  (default)
   Genes: I6J27_07655

4. HCO3 equilibration reaction, EC 4.2.1.1
   CO2 + H2O <=> H+ + Bicarbonate  (default)
   Genes: I6J27_05030 (can also be spontaneous)

Genes: I6J27_07110, I6J27_06985, I6J27_07655, I6J27_05030

Subsystem: Nitrogen metabolism